# abivertinib
Type: synthetic organic

Targets:
1. Bruton tyrosine kinase [BTK] (inhibitor, inhibition; pIC50 9.4; human; PMID 27573423)
2. epidermal growth factor receptor [EGFR] (inhibitor, inhibition; pIC50 8.1; human; PMID 27573423)
3. Janus kinase 3 [JAK3] (inhibitor, inhibition; pIC50 10.1; human; PMID 27573423)